RHEA:59796: L-lysyl-/S-(2E,6E,10E)-geranylgeranyl-L-cysteinyl-[protein] + dodecanoyl-CoA = N(6)-dodecanoyl-L-lysyl-/S-(2E,6E,10E)-geranylgeranyl-L-cysteinyl-[protein] + CoA + H(+)

Left side:
- L-lysyl-/S-(2E,6E,10E)-geranylgeranyl-L-cysteinyl-[protein]: GENERIC:17936; reactive part L-lysine residue (CHEBI:29969); reactive part S-geranylgeranyl-L-cysteine residue (CHEBI:86021)
- dodecanoyl-CoA [lauroyl-CoA(4−)]: CHEBI:57375; formula C33H54N7O17P3S, charge -4; SMILES CCCCCCCCCCCC(=O)SCCNC(=O)CCNC(=O)[C@H](O)C(C)(C)COP(=O)([O-])OP(=O)([O-])OC[C@H]1O[C@@H](n2cnc3c(N)ncnc32)[C@H](O)[C@@H]1OP(=O)([O-])[O-]
Right side:
- N(6)-dodecanoyl-L-lysyl-/S-(2E,6E,10E)-geranylgeranyl-L-cysteinyl-[protein]: GENERIC:17954; reactive part S-geranylgeranyl-L-cysteine residue (CHEBI:86021); reactive part N(6)-dodecanoyl-L-lysine residue (CHEBI:143221)
- CoA [coenzyme A(4−)]: CHEBI:57287; formula C21H32N7O16P3S, charge -4; SMILES CC(C)(COP(=O)([O-])OP(=O)([O-])OC[C@H]1O[C@@H](n2cnc3c(N)ncnc32)[C@H](O)[C@@H]1OP(=O)([O-])[O-])[C@@H](O)C(=O)NCCC(=O)NCCS
- H(+) [hydron]: CHEBI:15378; formula H, charge 1; SMILES [H+]
Reaction SMILES (left to right): *N[C@@H](CCCC[NH3+])C(*)=O.*N[C@@H](CSC/C=C(\C)CC/C=C(\C)CC/C=C(\C)CCC=C(C)C)C(*)=O.CCCCCCCCCCCC(=O)SCCNC(=O)CCNC(=O)[C@H](O)C(C)(C)COP(=O)([O-])OP(=O)([O-])OC[C@H]1O[C@@H](N2C=NC3=C2N=CN=C3N)[C@H](O)[C@@H]1OP(=O)([O-])[O-]>>*N[C@@H](CSC/C=C(\C)CC/C=C(\C)CC/C=C(\C)CCC=C(C)C)C(*)=O.*N[C@@H](CCCCNC(=O)CCCCCCCCCCC)C(*)=O.CC(C)(COP(=O)([O-])OP(=O)([O-])OC[C@H]1O[C@@H](N2C=NC3=C2N=CN=C3N)[C@H](O)[C@@H]1OP(=O)([O-])[O-])[C@@H](O)C(=O)NCCC(=O)NCCS.[H+]
Status: approved, chemically balanced.
Gene Ontology function: GO:0140186 protein N-acyltransferase activity
Comment: The substrate has to be geranylgeranylated for the acylation reaction to take place.
Specific form of: an acyl-CoA + L-lysyl-[protein] = N(6)-acyl-L-lysyl-[protein] + CoA + H(+) (RHEA:53916)

Enzymes curated in Swiss-Prot (2 proteins, 2 organisms):
- Vibrio cholerae serotype O1 (strain ATCC 39315 / El Tor Inaba N16961): rtxA, Multifunctional-autoprocessing repeats-in-toxin (Q9KS12; physiological direction left-to-right; experimental; PMID:29074776)
- Vibrio vulnificus: CRN52_02910, Multifunctional-autoprocessing repeats-in-toxin (A0A2S3R7M0; physiological direction left-to-right; by similarity)

Literature: PMID:29074776
